# ITGAV-ITGB3-NOV complex

Organism: Homo sapiens
Source: CORUM
Purification: affinity chromatography technology
Reference: PMID 12902636

The C-terminal domain of NOV is involved in the interaction with integrins.

Subunits (3):
- CCN3 (cellular communication network factor 3): CCN family member 3
- ITGAV (integrin subunit alpha V): Integrin alpha-V
- ITGB3 (integrin subunit beta 3): Integrin beta-3

Synonyms: integrin complex
Functions: protein binding; cell adhesion
